MNXR161387: Phospholipid: diacylglycerol acyltransferase (16:1(9Z)/16:1(9Z)/16:1(9Z))

Reaction: Phosphatidylethanolamine(14:0/16:1(9Z)) + 1,2-Diacyl-sn-glycerol (dihexadec-9-enoyl, n-C16:1) = Triacylglycerol (16:1(9Z)/16:1(9Z)/16:1(9Z)) + 1-tetradecanoyl-sn-glycero-3-phosphoethanolamine
Not balanced or not checked.
Compounds:
- Phosphatidylethanolamine(14:0/16:1(9Z)) (MNXM1093836; biggM:pe1401619Z)
- 1,2-Diacyl-sn-glycerol (dihexadec-9-enoyl, n-C16:1) (MNXM3774; biggM:12dgr161), C35H64O5, charge 0, SMILES CCCCCCC=CCCCCCCCC(=O)OCC(CO)OC(=O)CCCCCCCC=CCCCCCC
- Triacylglycerol (16:1(9Z)/16:1(9Z)/16:1(9Z)) (MNXM1094195; biggM:tag1619Z1619Z1619Z)
- 1-tetradecanoyl-sn-glycero-3-phosphoethanolamine (MNXM1369092; chebi:84299), C19H40NO7P, charge 0, SMILES CCCCCCCCCCCCCC(=O)OC[C@@H](O)COP(=O)([O-])OCC[NH3+]

The same reaction in each source database:
- BiGG PLDAGAT_HDE_HDE_HDE_PE_9_c (Phospholipid: diacylglycerol acyltransferase (16:1(9Z)/16:1(9Z)/16:1(9Z))): 1-Acyl-sn-glycero-3-phosphoethanolamine (n-C14:0) + Triacylglycerol (16:1(9Z)/16:1(9Z)/16:1(9Z)) = 1,2-Diacyl-sn-glycerol (dihexadec-9-enoyl, n-C16:1) + Phosphatidylethanolamine(14:0/16:1(9Z))
